Organism: Limosilactobacillus reuteri (strain DSM 20016) (Lactobacillus reuteri)

Member: Dihydroneopterin triphosphate diphosphatase, gene folQ3 (Lreu_1276), UniProt A5VL09, EC 3.6.1.67
  7,8-dihydroneopterin 3'-triphosphate + H2O => 7,8-dihydroneopterin 3'-phosphate + diphosphate + H(+) [RHEA:25302] PMID:38888337
  Cofactors: Mn(2+)
  Evidence for the pathway: curator inference (PMID:38888337)

Pathway: tetrahydrofolate biosynthesis (cofactor biosynthesis) in Limosilactobacillus reuteri (strain DSM 20016) (Lactobacillus reuteri).
